Kinetic measurements of one enzymatic reaction
Mycoplasma arthritidis: arginine deiminase (EC 3.5.3.6), arcA (Q9RND4). Source: Arginine deiminase from Mycoplasma arthritidis. Structure-activity relationships among substrates and competitive inhibitors (PMID 681336).
  - forward direction; rate law Michaelis-Menten; pH 7.4, 37 °C; Km(Guanidine) 0.011 M

Reaction: H2O + Guanidine <-> NH3 + Urea (SABIO-RK)
MetaNetX Reaction: MNXR172444